# MarR regulon

Organism: Klebsiella pneumoniae subsp. pneumoniae MGH 78578
Source: RegPrecise 3
Regulator type: Transcription factor
Regulation mode: repressor
Size: 3 genes in 1 operons
Method: comparative genomics reconstruction; positions are relative to the first gene's start codon

Regulated operons:
- marR-marA-marB. Sites: TATGATTGCCTGGGCAATAGTA at -57 (score 6.3); ATTACTTGCCTGGGCAACCATT at -22 (score 7). Genes: marR (KPN_01625): DNA-binding transcriptional repressor MarR; marA (KPN_01624): DNA-binding transcriptional activator MarA; marB (KPN_01623): multiple antibiotic resistance protein.

Biological process: Antibiotic resistance
Effector: Salicylate; Tetracycline; Chloramphenicol
Regulator family: MarR
Regulator locus tag: KPN_01625
Regulog: MarR - Enterobacteriales
